MNXR194300: reaction in the MetaNetX namespace

Reaction: L-seryl-[protein] (MNXM1091328) + UTP (MNXM1101474) = O-(5'-uridylyl)-L-seryl-[protein] (MNXM1135005) + diphosphate (MNXM11)
Not balanced or not checked.

The same reaction in each source database:
- Rhea 64604: L-seryl-[protein] + UTP = O-(5'-uridylyl)-L-seryl-[protein] + diphosphate
